A drug group

The drug group described above: Ilacirnon
KEGG drug group DG03147

Members:
  D11997  Ilacirnon (USAN)
  D11998  Ilacirnon sodium (USAN)
